IMP biosynthesis via de novo pathway in Francisella tularensis subsp. tularensis (strain SCHU S4 / Schu 4)

Class: Purine metabolism

Sub-pathway: N(2)-formyl-N(1)-(5-phospho-D-ribosyl)glycinamide from N(1)-(5-phospho-D-ribosyl)glycinamide (formate route)
Step 1 of 1: Formate-dependent phosphoribosylglycinamide formyltransferase, gene purT (FTT_1767c), UniProt Q5NE84, EC 6.3.1.21
  N(1)-(5-phospho-beta-D-ribosyl)glycinamide + formate + ATP => N(2)-formyl-N(1)-(5-phospho-beta-D-ribosyl)glycinamide + ADP + phosphate + H(+) [RHEA:24829]
  Evidence for the pathway: by sequence model
